Reaction: 3'-Phosphoadenylyl sulfate + Galactosylceramide <-> Adenosine 3',5'-bisphosphate + Sulfatide (SABIO-RK)